Casq2 (MGI:MGI:1309469)
Organism: Mus musculus
Type: Gene Ontology causal activity model

Annotated activities:
- Casq2 acts causally upstream of or within regulation of cardiac muscle contraction by regulation of the release of sequestered calcium ion (occurs in heart ventricle) [PMID 9525981]
- Casq2 acts causally upstream of or within regulation of muscle contraction [PMID 11784029]
Other statements:
- Casq2 (located in Z disc (part of regular ventricular cardiac myocyte)) [PMID 19383796]
- Casq2 (located in sarcoplasmic reticulum) [PMID 11784029]